Regulon: RhaR regulon
Organism: Paenibacillus sp. JDR-2
Source: RegPrecise 3
Regulator type: Transcription factor
Regulation mode: repressor
Size: 4 genes in 2 operons
Method: comparative genomics reconstruction; positions are relative to the first gene's start codon
Biological process: Rhamnose utilization
Effector: Rhamnulose-1-phosphate
Regulator family: DeoR
Regulator locus tag: Pjdr2_3763
Regulog: RhaR - Bacillales

Regulated operons:
Operon rhaR
  Sites: CAAAAATAAACAAACATGT at -204 (score 4.6); CAAACAAAAACAAATCTAA at -174 (score 4.3)
  rhaR (Pjdr2_3763): Transcriptional regulator of rhamnose utilization, DeoR family
Operon rhaEW-rhaA-rhaB
  Site: CAAATATAAACAAACATGA at -66 (score 4.1)
  rhaEW (Pjdr2_3540): Rhamnulose-1-phosphate aldolase (EC 4.1.2.19) / lactaldehyde dehydrogenase (EC 1.2.1.22)
  rhaA (Pjdr2_3539): L-rhamnose isomerase (EC 5.3.1.14)
  rhaB (Pjdr2_3538): Rhamnulokinase (EC 2.7.1.5)
